Pathway figure: Stepwise respecification of ETP and DN2 cells by GATA-3 overexpression
Paper: Competition and collaboration: GATA-3, PU.1, and Notch signaling in early T-cell fate determination. Ellen V. Rothenberg, et al. Semin Immunol. ;20(4):236-246. PMC2634812, Figure 3
Possible Homo sapiens genes, matched automatically to the figure's text: GATA3, THY1, GATA2, MITF, CPA3

Caption: Stepwise respecification of ETP and DN2 cells by GATA-3 overexpression. Early, intermediate, and late stages in the reprogramming of ETP or DN2 cells by forced expression of GATA-3. The stages where Notch signaling exerts inhibition are shown. Adapted from Supplementary Figure 6, ref. []. Note that susceptibility of cells to these interactions is limited to the stages before DN3, when an unidentified commitment function blocks access to the mast-cell pathway.
